Molecular mechanisms of renal aging
Aging and Renal Disease: Old Questions for New Challenges. Yu-Hsiang Chou, et al. Aging Dis. 2021 Apr;12(2):515-528. PMC7990354, F1

Molecular mechanisms of renal aging. (1) Activation of RAS system (2) Chronic inflammation (3) Decreased Klotho expression and activation of Wnt/β-catenin signaling (4) Decreased PPAR-γ activity (5) Increased oxidative stress and mitochondrial dysfunction (6) Vascular damage (7) Telomere shortening. Abbreviations: AGT, angiotensinogen; ANG I, angiotensin I; ANG II, angiotensin II; AT1R, angiotensin II type 1 receptor; FRZ, Frizzled family receptor; GSK, glycogen synthase kinase; LRP5/6, lipoprotein receptor-related protein 5/6; RXR, retinoid X receptor; ROS, reactive oxygen species; TCF/LEF, transcription factors involved in the Wnt signaling pathway.

Text mining of the figure suggests these Homo sapiens genes: IL1B, AGT, GSK3B, APC, ROS1, LRP6, LRP5
